Organism: Homo sapiens

Regulation collected from pathway and interaction resources:
- FOXP3 (Forkhead box protein P3) regulates transcription of [this gene product] [HTRIdb; PMID 20554955]

Intercellular roles and location: intracellular, transmembrane, transporter

Target: MFSD8
Identifier: Q8NHS3
Protein name: Major facilitator superfamily domain-containing protein 8